Metallothionein-1E (gene MT1E, UniProt P04732, HMDBP10885, locus 16q13); also called MT-1E, MT-IE, Metallothionein-IE

Organism: Homo sapiens
General function: Involved in metal ion binding
Specific function: Metallothioneins have a high content of cysteine residues that bind various heavy metals; these proteins are transcriptionally regulated by both heavy metals and glucocorticoids
Domains: Metallothio (PF00131)

Associated metabolites:
Cadmium

Gene Ontology:
Function: ion binding; cation binding; metal ion binding; binding

References:
PMID 15489334, PMID 2581970, PMID 1779803, PMID 8119276